Sch 47554 biosynthetic gene cluster (DoBISCUIT) (part 3 of 3)

Organism: Streptomyces sp. SCC 2136; strain SCC-2136

- schA32 (Sch475_00530, AJ628018 72167-70497, -): hypothetical protein. 5.4 hypothetical protein
  note: schA32
  PMID 17085966: Angucyclines Sch 47554 and Sch 47555 from Streptomyces sp. SCC-2136: cloning, sequencing, and characterization. (Mol Cells. , 2006) Curator's comment: angucyclines Sch 47554 and Sch 47555の生合成に関連したentire gene clusterの クローニング、シークエンス、配列解析からの特徴づけ。 schA32はtableにも本文にも記載なし。 同定された55ORFsのうち、tableにあるのは50.
- schA33 (Sch475_00540, AJ628018 74051-72198, -): hypothetical protein. 5.4 hypothetical protein
  PMID 17085966: Angucyclines Sch 47554 and Sch 47555 from Streptomyces sp. SCC-2136: cloning, sequencing, and characterization. (Mol Cells. , 2006) Curator's comment: angucyclines Sch 47554 and Sch 47555の生合成に関連したentire gene clusterの クローニング、シークエンス、配列解析からの特徴づけ。 schA33はtableにも本文にも記載なし。 同定された55ORFsのうち、tableにあるのは50.
- schA34 (Sch475_00550, AJ628018 77076-74161, -): putative beta-galactosidase. 5.1 general function

PKS Type: TypeII
Starter Unit: acetyl-CoA
Chain Length: 10
Sugar Unit: Sch 47555: L-amicetose, common: L-aculose, common: D-amicetose
Classification: Angucycline
Activity: Antifungal
Composition: Sch 47554: C37H38O13, Sch 47555: C37H42O13, Sch 47554

References
Angucyclines Sch 47554 and Sch 47555 from Streptomyces sp. SCC-2136: cloning, sequencing, and characterization. Basnet DB, Oh TJ, Vu TT, Sthapit B, Liou K, Lee HC, Yoo JC, Sohng JK. Mol Cells. 22 (2006) 154-62, PMID 17085966
Cloning and expression of glucose-1-phosphate thymidylyltransferase gene (schS6) from Streptomyces sp. SCC-2136. Han JM, Kim SM, Lee HJ, Yoo JC. J Microbiol Biotechnol. 17 (2007) 685-90, PMID 18051285